MNXR160550: Phosphatidylglycerol sn-2 palmitoyl delta 3 desaturase (20:5(5Z,8Z,11Z,14Z,17Z)/16:1(3E)) chloroplast

Reaction: Phosphatidylglycerol(20:5(5Z,8Z,11Z,14Z,17Z)/16:0) + 2 a reduced ferredoxin [iron-sulfur] cluster + O2 = Phosphatidylglycerol(20:5(5Z,8Z,11Z,14Z,17Z)/16:1(3E)) + 2 an oxidized ferredoxin [iron-sulfur] cluster + 2 H2O
Not balanced or not checked.
Compounds:
- Phosphatidylglycerol(20:5(5Z,8Z,11Z,14Z,17Z)/16:0) (MNXM1093944; biggM:pg205n3160)
- a reduced ferredoxin [iron-sulfur] cluster (MNXM169; metacycM:Reduced-ferredoxins), Fe2S2*8, charge 1, SMILES [*][*][Fe+2]1([*][*])[S-2][Fe+3]([*][*])([*][*])[S-2]1
- O2 (MNXM735438; chebi:15379), O2, charge 0, SMILES O=O
- Phosphatidylglycerol(20:5(5Z,8Z,11Z,14Z,17Z)/16:1(3E)) (MNXM1093945; biggM:pg205n31613E)
- an oxidized ferredoxin [iron-sulfur] cluster (MNXM178; metacycM:Oxidized-ferredoxins), Fe2S2*8, charge 2, SMILES [*][*][Fe+3]1([*][*])[S-2][Fe+3]([*][*])([*][*])[S-2]1
- H2O (WATER; mnx:WATER), H2O, charge 0, SMILES [H]O[H]

The same reaction in each source database:
- BiGG PGD3TDS_EPA_HDE3T_h (Phosphatidylglycerol sn-2 palmitoyl delta 3 desaturase (20:5(5Z,8Z,11Z,14Z,17Z)/16:1(3E)) chloroplast): 2 Oxidized ferredoxin + 2 H2O H2O + Phosphatidylglycerol(20:5(5Z,8Z,11Z,14Z,17Z)/16:1(3E)) = 2 Reduced ferredoxin + 2 H+ + O2 O2 + Phosphatidylglycerol(20:5(5Z,8Z,11Z,14Z,17Z)/16:0)
